Organism: Homo sapiens

Complexes listed under this subunit:
1. [this subunit] x2 [PDB; PDB:5wwt, PDB:5wwq, PDB:5wws, PDB:5wwr, PDB:9imb]

Subunit: NSUN6